L-Aspartate
KEGG compound C00049
Also called: L-Aspartic acid; 2-Aminosuccinic acid; L-Asp

Properties:
* Formula: C4H7NO4
* Exact mass: 133.0375
* Mol weight: 133.10

Reactions:
* L-Aspartate + 2-Oxoglutarate <=> Oxaloacetate + L-Glutamate (R00355, EC 2.6.1.1)
* L-Aspartate + H2O + Oxygen <=> Oxaloacetate + Ammonia + Hydrogen peroxide (R00357, EC 1.4.3.16, 1.4.3.2)
* Glycine + Oxaloacetate <=> Glyoxylate + L-Aspartate (R00373, EC 2.6.1.35)
* L-Aspartate <=> L-Alanine + CO2 (R00397, EC 4.1.1.12)
* L-Alanine + Oxaloacetate <=> Pyruvate + L-Aspartate (R00400, EC 2.6.1.12)
* ATP + L-Aspartate <=> ADP + 4-Phospho-L-aspartate (R00480, EC 2.7.2.4)
* L-Aspartate + Oxygen <=> Iminoaspartate + Hydrogen peroxide (R00481, EC 1.4.3.16)
* ATP + L-Aspartate + Ammonia <=> ADP + Orthophosphate + L-Asparagine (R00482, EC 6.3.1.4)
* ATP + L-Aspartate + Ammonia <=> AMP + Diphosphate + L-Asparagine (R00483, EC 6.3.1.1, 6.3.5.4)
* N-Carbamoyl-L-aspartate + H2O <=> L-Aspartate + CO2 + Ammonia (R00484, EC 3.5.1.7)
* L-Asparagine + H2O <=> L-Aspartate + Ammonia (R00485, EC 3.5.1.1, 3.5.1.38)
* 3-Cyano-L-alanine + 2 H2O <=> L-Aspartate + Ammonia (R00486, EC 3.5.5.4)
* Acetyl-CoA + L-Aspartate <=> CoA + N-Acetyl-L-aspartate (R00487, EC 2.3.1.17)
* N-Acetyl-L-aspartate + H2O <=> Acetate + L-Aspartate (R00488, EC 3.5.1.15)
* L-Aspartate <=> beta-Alanine + CO2 (R00489, EC 4.1.1.11, 4.1.1.15)
* L-Aspartate <=> Fumarate + Ammonia (R00490, EC 4.3.1.1)
* L-Aspartate <=> D-Aspartate (R00491, EC 5.1.1.13)
* L-Aspartate + 2-Oxo acid <=> alpha-Amino acid + Oxaloacetate (R00493, EC 2.6.1.-)
* N-Formyl-L-aspartate + H2O <=> Formate + L-Aspartate (R00526, EC 3.5.1.15, 3.5.1.8)
* N-Acyl-L-aspartate + H2O <=> Carboxylate + L-Aspartate (R00546, EC 3.5.1.15)
* ATP + L-Aspartate + L-Glutamine + H2O <=> AMP + Diphosphate + L-Asparagine + L-Glutamate (R00578, EC 6.3.5.4)
* L-Aspartate + Phenylpyruvate <=> Oxaloacetate + L-Phenylalanine (R00695, EC 2.6.1.70)
* N-Amidino-L-aspartate + H2O <=> L-Aspartate + Urea (R00777, EC 3.5.3.14)
* GTP + IMP + L-Aspartate <=> GDP + Orthophosphate + N6-(1,2-Dicarboxyethyl)-AMP (R01135, EC 6.3.4.4)
* Carbamoyl phosphate + L-Aspartate <=> Orthophosphate + N-Carbamoyl-L-aspartate (R01397, EC 2.1.3.2)
* Pyridoxamine + Oxaloacetate <=> Pyridoxal + L-Aspartate (R01713, EC 2.6.1.31)
* Oxaloacetate + L-Arogenate <=> L-Aspartate + Prephenate (R01731, EC 2.6.1.57, 2.6.1.78)
* ATP + L-Citrulline + L-Aspartate <=> AMP + Diphosphate + N-(L-Arginino)succinate (R01954, EC 6.3.4.5)
* N4-(Acetyl-beta-D-glucosaminyl)asparagine + H2O <=> N-Acetyl-beta-D-glucosaminylamine + L-Aspartate (R03421, EC 3.5.1.26)
* ATP + L-Aspartate + tRNA(Asn) <=> AMP + Diphosphate + L-Aspartyl-tRNA(Asn) (R03647, EC 6.1.1.23)
* ATP + 1-(5-Phospho-D-ribosyl)-5-amino-4-imidazolecarboxylate + L-Aspartate <=> ADP + Orthophosphate + 1-(5'-Phosphoribosyl)-5-amino-4-(N-succinocarboxamide)-imidazole (R04591, EC 6.3.2.6)
* tRNA(Asp) + L-Aspartate + ATP <=> L-Aspartyl-tRNA(Asp) + Diphosphate + AMP (R05577, EC 6.1.1.12, 6.1.1.23)
* L-Aspartate + H2O + NAD+ <=> Oxaloacetate + Ammonia + NADH + H+ (R07164, EC 1.4.1.21)
* L-Aspartate + H2O + NADP+ <=> Oxaloacetate + Ammonia + NADPH + H+ (R07165, EC 1.4.1.21)
* L-Aspartate + NADP+ <=> Iminoaspartate + NADPH + H+ (R07407, EC 1.4.1.21)
* L-Aspartate + NAD+ <=> Iminoaspartate + NADH + H+ (R07410, EC 1.4.1.21, 1.4.1.29)
* N-Acetylanthranilate + L-Aspartate <=> Peganine (R08478)
* ATP + [L-Asp(4-L-Arg)]n + L-Aspartate <=> ADP + Orthophosphate + [L-Asp(4-L-Arg)]n-L-Asp (R09592, EC 6.3.2.29)
* L-Aspartate 4-semialdehyde + NAD+ + H2O <=> L-Aspartate + NADH + H+ (R09805, EC 1.2.1.-)
* (Indol-3-yl)acetyl-L-aspartate + H2O <=> Indole-3-acetate + L-Aspartate (R12513, EC 3.5.1.134)
* ATP + dGMP + L-Aspartate <=> ADP + Orthophosphate + N6-Succino-2-amino-2'-deoxyadenylate (R12786, EC 6.3.4.25)
* L-Aspartate + 3 NADPH + 3 H+ + 3 Oxygen <=> (2S)-2-Nitrobutanedioate + 3 NADP+ + 4 H2O (R12907, EC 1.14.13.248)
* L-Aspartate + NADPH + H+ + Oxygen <=> N-Hydroxy-L-aspartate + NADP+ + H2O (R12908, EC 1.14.13.248)
* Ergosteryl-3beta-O-L-aspartate + H2O <=> Ergosterol + L-Aspartate (R13190, EC 3.1.1.121)
* L-Aspartate + (3R)-5-Guanidino-3-methyl-2-oxopentanoate <=> Oxaloacetate + (3R)-3-Methyl-L-arginine (R13306, EC 2.6.1.126)

Pathways:
* Arginine biosynthesis (map00220)
* Alanine, aspartate and glutamate metabolism (map00250)
* Glycine, serine and threonine metabolism (map00260)
* Monobactam biosynthesis (map00261)
* Cysteine and methionine metabolism (map00270)
* Lysine biosynthesis (map00300)
* Histidine metabolism (map00340)
* beta-Alanine metabolism (map00410)
* Cyanoamino acid metabolism (map00460)
* D-Amino acid metabolism (map00470)
* Glyoxylate and dicarboxylate metabolism (map00630)
* Carbon fixation in photosynthetic organisms (map00710)
* Nicotinate and nicotinamide metabolism (map00760)
* Pantothenate and CoA biosynthesis (map00770)
* Aminoacyl-tRNA biosynthesis (map00970)
* Biosynthesis of various other secondary metabolites (map00997)
* Biosynthesis of various antibiotics (map00998)
* Biosynthesis of various plant secondary metabolites (map00999)
* Biosynthesis of plant secondary metabolites (map01060)
* Biosynthesis of alkaloids derived from ornithine, lysine and nicotinic acid (map01064)
* Biosynthesis of plant hormones (map01070)
* Metabolic pathways (map01100)
* Biosynthesis of secondary metabolites (map01110)
* Microbial metabolism in diverse environments (map01120)
* Carbon metabolism (map01200)
* 2-Oxocarboxylic acid metabolism (map01210)
* Biosynthesis of amino acids (map01230)
* Biosynthesis of cofactors (map01240)
* ABC transporters (map02010)
* Two-component system (map02020)
* Bacterial chemotaxis (map02030)
* Neuroactive ligand-receptor interaction (map04080)
* Protein digestion and absorption (map04974)
* Central carbon metabolism in cancer (map05230)

Modules:
* Lysine biosynthesis, succinyl-DAP pathway, aspartate => lysine (M00016)
* Methionine biosynthesis, aspartate => homoserine => methionine (M00017)
* Threonine biosynthesis, aspartate => homoserine => threonine (M00018)
* Urea cycle (M00029)
* Ectoine biosynthesis, aspartate => ectoine (M00033)
* NAD biosynthesis, aspartate => quinolinate => NAD (M00115)
* Pantothenate biosynthesis, valine/L-aspartate => pantothenate (M00119)
* C4-dicarboxylic acid cycle, phosphoenolpyruvate carboxykinase type (M00170)
* C4-dicarboxylic acid cycle, NAD - malic enzyme type (M00171)
* Lysine biosynthesis, acetyl-DAP pathway, aspartate => lysine (M00525)
* Lysine biosynthesis, DAP dehydrogenase pathway, aspartate => lysine (M00526)
* Lysine biosynthesis, DAP aminotransferase pathway, aspartate => lysine (M00527)
* Arginine biosynthesis, ornithine => arginine (M00844)
* Arginine biosynthesis, glutamate => acetylcitrulline => arginine (M00845)
* Ectoine degradation, ectoine => aspartate (M00919)
* Cremeomycin biosynthesis, aspartate/3,4-AHBA => cremeomycin (M00951)

Classification:
* Compounds with biological roles > Peptides > Amino acids > Common amino acids
* Compounds with biological roles > Hormones and transmitters > Neurotransmitters > Amino acids

Comment:
* Same as: D00013

Cross-references:
* CAS: 56-84-8
* PubChem: 3351
* ChEBI: 17053
* KNApSAcK: C00001342
* PDB-CCD: ASP[PDBj] IAS[PDBj]
* J-GLOBAL: J9.169C
